Gas2 drives cell wall beta(1-3) glucan elongation
GO-CAM causal activity model. Organism: Saccharomyces cerevisiae S288C.

Activities:
1. 1,3-beta-glucanosyltransferase activity, enabled by GAS2 [direct assay: PMID 17397106]
   part of: fungal-type cell wall beta-glucan biosynthetic process [PMID 19097997]

Gene products: GAS2